Organism: Homo sapiens
Source: iPTMnet

Substrates (methylation sites) (4):
- TP53 (tumor protein p53): R333 (UniProt); PMID 19011621
- BRAF (B-Raf proto-oncogene, serine/threonine kinase): R671 (UniProt); PMID 21917714
- ASH2L (ASH2 like, histone lysine methyltransferase complex subunit): R296 (UniProt); PMID 21285357
- SUPT5H (SPT5 homolog, DSIF elongation factor subunit): R698 (UniProt); PMID 12718890

Enzyme: PRMT5 (protein arginine methyltransferase 5)
